Reaction: UDP-alpha-D-galactose + di-trans,poly-cis-Undecaprenyl phosphate = UMP + alpha-D-Galactosyl-diphosphoundecaprenol
Mass and charge balanced.
Compounds:
- UDP-alpha-D-galactose (MNXM1104754; chebi:66914), C15H22N2O17P2, charge -2, SMILES O=C1C=CN([C@@H]2O[C@H](COP(=O)([O-])OP(=O)([O-])O[C@H]3O[C@H](CO)[C@H](O)[C@H](O)[C@H]3O)[C@@H](O)[C@H]2O)C(=O)N1
- di-trans,poly-cis-Undecaprenyl phosphate (MNXM1372531; keggC:C17556), C55H91O4P, charge 0, SMILES CC(C)=CCC/C(C)=C/CC/C(C)=C/CC/C(C)=C\CC/C(C)=C\CC/C(C)=C\CC/C(C)=C\CC/C(C)=C\CC/C(C)=C\CC/C(C)=C\CC/C(C)=C\COP(=O)(O)O
- UMP (MNXM1104823; chebi:57865), C9H11N2O9P, charge -2, SMILES O=C1C=CN([C@@H]2O[C@H](COP(=O)([O-])[O-])[C@@H](O)[C@H]2O)C(=O)N1
- alpha-D-Galactosyl-diphosphoundecaprenol (MNXM1371466; keggC:C04507), C61H102O12P2, charge 0, SMILES CC(C)=CCC/C(C)=C/CC/C(C)=C/CC/C(C)=C\CC/C(C)=C\CC/C(C)=C\CC/C(C)=C\CC/C(C)=C\CC/C(C)=C\CC/C(C)=C\CC/C(C)=C\COP(=O)(O)OP(=O)(O)O[C@H]1O[C@H](CO)[C@H](O)[C@H](O)[C@H]1O

The same reaction in each source database:
- KEGG: UDP-alpha-D-galactose + di-trans,poly-cis-Undecaprenyl phosphate <=> UMP + alpha-D-Galactosyl-diphosphoundecaprenol

Names: UDP-alpha-D-galactose:undecaprenyl-phosphate galactose phosphotransferase; undecaprenyl-phosphate galactose phosphotransferase
EC numbers: 2.7.8.6 (undecaprenyl-phosphate galactose phosphotransferase)
Source identifiers: KEGG R01535
MetaNetX MNXR197821
